A mathematical model (Homo sapiens)

Compartments: cytoplasm (size 1) GO:0005737; nucleus (size 1) GO:0005634

Species
- Pi: in nucleus; initial 0; CHEBI:18367; KEGG C00009
- R-Smad-P_cyt: symbol R_smad_P_cyt; in cytoplasm; initial 0; UniProt Q15796 SMAD2
- R-Smad-P_nuc: symbol R_smad_P_nuc; in nucleus; initial 0; UniProt Q15796 SMAD2
- R-Smad-P-Smad4_cyt: symbol R_smad_P_smad4_cyt; in cytoplasm; initial 0; UniProt Q13485 SMAD4; UniProt Q15796 SMAD2
- R-Smad-P-Smad4_nuc: symbol R_smad_P_smad4_nuc; in nucleus; initial 0; UniProt Q15796 SMAD2; UniProt Q13485 SMAD4
- R-Smad_cyt: symbol R_smad_cyt; in cytoplasm; initial 162000; UniProt Q15796 SMAD2
- R-Smad_nuc: symbol R_smad_nuc; in nucleus; initial 18000; UniProt Q15796 SMAD2
- receptors: symbol receptor; in cytoplasm; initial 10000; UniProt P36897 TGFBR1; UniProt P37173 TGFBR2
- Smad4_cyt: symbol smad4_cyt; in cytoplasm; initial 120000; UniProt Q13485 SMAD4
- Smad4_nuc: symbol smad4_nuc; in nucleus; initial 30000; UniProt Q13485 SMAD4

Reactions
1. Receptor degradation: receptors => (nothing)
   rate = 100 * exp((-time) / 90)
   GO:0032801
2. Phosphorylation: R-Smad_cyt => R-Smad-P_cyt
   modifier: receptors (raises the rate)
   rate = KCAT * receptor * R_smad_cyt / (K1 + R_smad_cyt)
   with KCAT = 3.51 min inv, K1 = 289000 substance
   EC 2.7.11.30, GO:0030618, GO:0004674
3. Complex formation: R-Smad-P_cyt + Smad4_cyt <=> R-Smad-P-Smad4_cyt
   rate = k2a * R_smad_P_cyt * smad4_cyt - k2d * R_smad_P_smad4_cyt
   with k2a = 6.5e-05, k2d = 0.0399 min inv
   GO:0030616, GO:0007183
4. Complex translocation: R-Smad-P-Smad4_cyt => R-Smad-P-Smad4_nuc
   rate = k3 * R_smad_P_smad4_cyt
   with k3 = 16.6 min inv
   GO:0007184
5. Smad4 translocation: Smad4_nuc <=> Smad4_cyt
   rate = k4nc * smad4_nuc - k4cn * smad4_cyt
   with k4nc = 0.783 min inv, k4cn = 0.00497 min inv
   GO:0006611
6. R-Smad translocation: R-Smad_nuc <=> R-Smad_cyt
   rate = k5nc * R_smad_nuc - k5cn * R_smad_cyt
   with k5nc = 5.63 min inv, k5cn = 0.563 min inv
   GO:0007184
7. Complex in nucleus: R-Smad-P-Smad4_nuc <=> Smad4_nuc + R-Smad-P_nuc
   rate = k6d * R_smad_P_smad4_nuc - k6a * smad4_nuc * R_smad_P_nuc
   with k6d = 0.0492 min inv, k6a = 0.000144
   GO:0043624
8. Dephosphorylation: R-Smad-P_nuc => R-Smad_nuc + Pi
   rate = Vmax7 * R_smad_P_nuc / (K7 + R_smad_P_nuc)
   with Vmax7 = 17100 items per min, K7 = 8950 substance
   GO:0006470

Rules and equations
- sum_smad4_cyt = smad4_cyt + R_smad_P_smad4_cyt
- sum_R_smad_cyt = R_smad_cyt + R_smad_P_cyt + R_smad_P_smad4_cyt
- sum_smad4_nuc = smad4_nuc + R_smad_P_smad4_nuc
- sum_R_smad_nuc = R_smad_nuc + R_smad_P_nuc + R_smad_P_smad4_nuc

This is clarke1 (SBML model, repository ICB-DCM/solverstudy).

Organism: Homo sapiens